AANATL2 (Arylalkylamine N-acetyltransferase-like 2, Q9VMG0), Drosophila melanogaster

Lipid metabolism enzyme curated in SwissLipids (SLP:000001662). Curated reactions: 8.

- 1 dopamine + 1 hexadecanoyl-CoA => 1 CoA + 1 H+ + 1 N-hexadecanoyl-dopamine [RHEA:51377]
- 1 dopamine + 1 (9Z)-octadecenoyl-CoA => 1 N-(9Z-octadecanoyl)-dopamine + 1 H+ + 1 CoA [RHEA:51381]
- 1 hexadecanoyl-CoA + 1 serotonin => 1 CoA + 1 N-hexadecanoyl-serotonin + 1 H+ [RHEA:51385]
- 1 dopamine + 1 acetyl-CoA => 1 N-acetyl-dopamine + 1 CoA + 1 H+ [RHEA:51389]
- 1 (9Z)-octadecenoyl-CoA + 1 serotonin => 1 CoA + 1 H+ + 1 N-(9Z-octadecenoyl)-serotonin [RHEA:51393]
- 1 serotonin + 1 (5Z,8Z,11Z,14Z)-eicosatetraenoyl-CoA => 1 CoA + 1 N-[(5Z,8Z,11Z,14Z)-eicosatetraenoyl]-serotonin + 1 H+ [RHEA:51397]
- 1 serotonin + 1 octadecanoyl-CoA => 1 H+ + 1 N-octadecanoyl-serotonin + 1 CoA [RHEA:51401]
- 1 serotonin + 1 acetyl-CoA => 1 H+ + 1 CoA + 1 N-acetylserotonin [RHEA:25218]